Compound: (S)-3-(Imidazol-5-yl)lactate
KEGG compound C03817

[Properties]
- Formula: C6H8N2O3
- Exact mass: 156.0535
- Mol weight: 156.14

[Reactions]
- (S)-3-(Imidazol-5-yl)lactate + NAD+ <=> Imidazol-5-yl-pyruvate + NADH + H+ (R04185, EC 1.1.1.111)
- (S)-3-(Imidazol-5-yl)lactate + NADP+ <=> Imidazol-5-yl-pyruvate + NADPH + H+ (R04186, EC 1.1.1.111)

[Cross-references]
- PubChem: 6562
- NIKKAJI: J1.087.294D
